Reaction: Diethylstilbestrol + Alpha-1-fetoprotein <-> Diethylstilbestrol-alpha-1-fetoprotein complex (SABIO-RK)

Mus musculus: enzyme, Afp (P02772). Source: Mouse alpha 1-fetoprotein and albumin. A comparison of their binding properties with estrogen and fatty acid ligands (PMID 6169710).
  - Diethylstilbestrol + Alpha-1-fetoprotein => Diethylstilbestrol-alpha-1-fetoprotein complex; tissue fetal serum
Rattus norvegicus: enzyme, Afp (P02773). Source: Ligand properties of diethylstilbestrol: studies with purified native and fatty acid-free rat alpha 1-fetoprotein and albumin (PMID 94192).
  - Diethylstilbestrol + Alpha-1-fetoprotein => Diethylstilbestrol-alpha-1-fetoprotein complex; tissue fetal serum